Cytochromes-c (cpd26794) in ModelSEED biochemistry

formula C50H53FeN11O10R4S2, charge 0; SMILES *[NH2+][C@H]1CSC(C)c2c(C)c3[n]4c2C=C2C(C)=C(C5=[N+]2[Fe-2]42[n]4c(c(C)c(CCC(=O)[O-])c4=CC4=[N+]2C(=C3)C(C)=C4CCC(=O)[O-])=C5)C(C)SC[C@@H](C(=O)N[C@@H](Cc2c[nH]c[nH+]2)C(=O)O*)NC(=O)C(*)NC(=O)[C@H](*)NC1=O

Synonyms: a c-type cytochrome; a cytochrome C protein; a cytochrome c

MetaCyc Cytochromes-c

Formed in:
- ETR-Quinols + a CcmE-[c-type cytochrome--CcmH disulfide] complex + a CcmG protein with reduced cysteine residues <=> Cytochromes-c + Semiquinones + a c-type cytochrome biogenesis protein CcmE + a CcmH-CcmG disulfide (rxn58258)
Consumed in:
- Cytochromes-c <=> Heme + Apocytochromes-c (rxn19899, EC 4.4.1.17)
- Cytochromes-c <=> Apocytochromes-c + HEME_C (rxn44235, EC 4.4.1.17)